Reaction: 1-phosphatidyl-1D-myo-inositol 4-phosphate(3-) + phosphate = 1-phosphatidyl-1D-myo-inositol 3,4-bisphosphate(5-) + H2O
Not balanced or not checked.
Compounds:
- 1-phosphatidyl-1D-myo-inositol 4-phosphate(3-) (MNXM727361; biggM:pail4p_cho)
- phosphate (MNXM9; chebi:43474), HO4P, charge -2, SMILES [H]OP(=O)([O-])[O-]
- 1-phosphatidyl-1D-myo-inositol 3,4-bisphosphate(5-) (MNXM732422; biggM:pail34p_cho)
- H2O (WATER; mnx:WATER), H2O, charge 0, SMILES [H]O[H]

The same reaction in each source database:
- BiGG: Phosphate + 1-phosphatidyl-1D-myo-inositol 4-phosphate(3-) = H2O H2O + 1-phosphatidyl-1D-myo-inositol 3,4-bisphosphate(5-)

Names: Phosphatidylinositol-3,4-bisphosphate 3-phosphatase; Phosphatidylinositol-3,4-bisphosphate 3-phosphatase, nuclear; phosphatidylinositol-3-phosphatase; phosphatidylinositol-3,4,5-trisphosphate 3-phosphatase
EC numbers: 3.1.3.64 (phosphatidylinositol-3-phosphatase); 3.1.3.67 (phosphatidylinositol-3,4,5-trisphosphate 3-phosphatase)
Source identifiers: BiGG PI34P3P, BiGG PI34P3Pn_cho
MetaNetX MNXR146017
